MNXR202095: reaction in the MetaNetX namespace

Reaction: PMF [side 1] + 1-hexadecanoyl-sn-glycero-3-phosphocholine [side 1] = PMF [side 2] + 1-hexadecanoyl-sn-glycero-3-phosphocholine [side 2]
Mass and charge balanced. Transport between compartments.
Compounds:
- PMF (MNXM01; mnx:PMF), H, charge 1, SMILES [H+]
- 1-hexadecanoyl-sn-glycero-3-phosphocholine (MNXM1107742; chebi:72998), C24H50NO7P, charge 0, SMILES CCCCCCCCCCCCCCCC(=O)OC[C@@H](O)COP(=O)([O-])OCC[N+](C)(C)C

The same reaction in each source database:
- Rhea 74427: 1-hexadecanoyl-sn-glycero-3-phosphocholine(out) + H(+)(out) = 1-hexadecanoyl-sn-glycero-3-phosphocholine(in) + H(+)(in)
